Reaction: delphinidin 3-O-rutinoside-7-O-(6-O-(p-hydroxybenzoyl)-glucoside) (MNXM1106808) + D-glucose (MNXM1364061) = bisdeacylplatyconin (MNXM1106810) + 1-O-(4-hydroxybenzoyl)-beta-D-glucose (MNXM146047)
Mass and charge balanced.

The same reaction in each source database:
- ModelSEED: 1-O-4-hydroxybenzoyl-beta-D-glucose + bisdeacylplatyconin = D-Glucose + delphinidin 3-O-rutinoside-7-O-(6-O-(p-hydroxybenzoyl)-glucoside)

Names: delphinidin3-rutinoside 7-glucoside acyltransferase

Source identifiers: ModelSEED rxn48182
MetaNetX MNXR191594
